Pathway figure: Synthesis and Cytotoxic Activity Study of Novel 2-(Aryldiazenyl)-3-methyl-1H-benzoindole Derivatives
Paper: PMC8306180
